Caption: Working model for proposed mechanism by which pyrimidines promote SaeS kinase activity. During cellular growth, pyrimidine sufficiency dictates whether S. aureus needs to turn on the de novo pyrimidine biosynthetic pathway. Pyrimidines promote SaeS kinase activity, in part, by promoting and maintaining cell envelope and membrane homeostasis. Under pyrimidine-limited conditions where S. aureus cannot synthesize pyrimidines de novo, cell envelope biosynthesis goes unchecked, resulting in increased LTA production and a thickening of the cell wall. Substrate limitation for CdsA results in a bottleneck in phospholipid biosynthesis. This leads to an unstable membrane due to the accumulation of phospholipid precursors, including free fatty acids, that act to reduce SaeS kinase activity. This figure was generated using Biorender.com
Paper: Pyrimidine sufficiency is required for Sae two-component system signaling in Staphylococcus aureus. Dennis A. DiMaggio, et al. J Bacteriol. 2025 Aug;207(8). PMC12369341, F7
Pathway figure: Working model for proposed mechanism by which pyrimidines promote SaeS kinase activity
